Text mining of the figure suggests these Homo sapiens genes: IL16, BECN1, GAL, ULK1, ISG15, ATG16L1, C3

Caption: Pathogen-containing vacuoles (PVs) are marked by Ub, galectins (Gals), autophagy adaptors (e.g. p62) and LC3/GABARAP proteins. These markers can trigger xenophagy, but also recruitment of IFN-regulated GTPases, activating inflammasomes. The IFN response sensitizes cells to the action of IRGs/GBPs and inflammasome induction by transcriptional up-regulation. Post-translational modifications (PTMs) of galectins, p62, LC3/GABARAP proteins and autophagy regulatory proteins have the potential to change their interacting partners and may participate (as indicated by question marks) in checkpoint mechanisms that distinguish a xenophagic pathway to pathways that induce cell death and inflammation. A speculative interaction between an unknown guanine nucleotide exchange factor (GEF) and LC3/GABARAP proteins is also indicated by a question mark. In addition, particular orthologs of ATG8 (e.g. Gabarapl2/Gate-16) may be more specifically involved in recruiting interferon-regulated GTPases to PVs (not illustrated here). GEF: Guanine nucleotide exchange factor; BECN1: Beclin-1; LC3: ATG8 orthologs (LC3/GABARAPs).
Paper: Innate Immunity to Intracellular pathogens: balancing microbial elimination and inflammation. Gabriel Mitchell, et al. Cell Host Microbe. ;22(2):166-175. PMC5562164, F3
Pathway figure: Innate Immunity to Intracellular pathogens: balancing microbial elimination and inflammation
